Subunit: ODAD3
Organism: Homo sapiens

Complexes listed under this subunit:
1. Outer dynein arm-docking complex: ODAD3, ODAD2, ODAD1, ODAD4, CLXN [ComplexPortal; PMID 35006274, 25192045, 14755292]